Organism: Talaromyces verruculosus TPU1311
Core enzymes: chimeric TS

Genes, in cluster order
- PvPS (BBD05405.1; 778 aa, +): terpene synthase PvPS

References: PMID 28671289, doi:10.1002/chem.201702766

The cluster makes preasperterpenoid A (FunBGCs FBGC00416).